Pathway figure: Schematic illustration of the formation and intracellular pathway of DSNS
Paper: PMC4342614
